Reaction: UDP-N-acetyl-D-glucosamine:N-acetyl-D-glucosaminyl diphosphodolichol N-acetyl-D-glucosaminyltransferase
KEGG reaction R04494

## Equation
UDP-N-acetyl-alpha-D-glucosamine + N-Acetyl-D-glucosaminyldiphosphodolichol <=> UDP + N,N'-Diacetylchitobiosyldiphosphodolichol

## Compounds
- UDP (C00015, C9H14N2O12P2)
- UDP-N-acetyl-alpha-D-glucosamine (C00043, C17H27N3O17P2)
- N-Acetyl-D-glucosaminyldiphosphodolichol (C04500, C28H51NO12P2(C5H8)n)
- N,N'-Diacetylchitobiosyldiphosphodolichol (C04537, C36H64N2O17P2(C5H8)n)

## Substrate-product pairs
- UDP / UDP-N-acetyl-alpha-D-glucosamine (RC00005)
- N-Acetyl-D-glucosaminyldiphosphodolichol / N,N'-Diacetylchitobiosyldiphosphodolichol (RC00049)

## Enzymes
- N-acetylglucosaminyldiphosphodolichol N-acetylglucosaminyltransferase (EC 2.4.1.141)

## Comment
- Same as: R05970

## Cross-references
- RHEA: 23383
